A biochemical reaction

Equation
Benzyl thiocyanate <=> Benzyl isothiocyanate

Compounds
* Benzyl thiocyanate (C02660, C8H7NS)
* Benzyl isothiocyanate (C03098, C8H7NS)

Substrate-product pairs
* Benzyl thiocyanate / Benzyl isothiocyanate (RC01049)

Name of this reaction: benzyl-thiocyanate isomerase
KEGG reaction R04010

Enzymes
* thiocyanate isomerase (EC 5.99.1.1)

Cross-references
* RHEA: 10007
